eif2ak3 (ZFIN:ZDB-GENE-050414-2)
Organism: Danio rerio
Type: Gene Ontology causal activity model

Annotated activities:
- eif2ak3 acts causally upstream of or within response to endoplasmic reticulum stress [genetic interaction: PMID 29472449]
- eif2ak3 acts causally upstream of or within response to hypoxia [direct assay: PMID 25814654]